Curated chemical-gene interactions, Comparative Toxicogenomics Database
Organism: Carassius auratus

The compound results in decreased expression of mRNA:
- GHRA, IGF1, THRB (PMID 22446827)

The compound results in increased expression of mRNA:
- ATP1A3, PRLRA (PMID 22446827)

Effects on cell and tissue processes:
- the compound affects calcium ion homeostasis, in Plasma (PMID 22446827)
- the compound affects chloride ion homeostasis, in Plasma (PMID 22446827)
- the compound affects positive regulation of ATP-dependent activity, in Gills (PMID 22446827)
- the compound affects regulation of thyroid hormone generation (PMID 22446827)
- the compound affects sodium ion homeostasis, in Plasma (PMID 22446827)

Compound: Ammonia (MeSH D000641)
